Glucose-6-phosphate isomerase (gene PGI, UniProt Q8G7I6, HMDBP13179); also called GPI, Phosphoglucose isomerase, Phosphohexose isomerase, PGI, PHI

Organism: Bifidobacterium longum NCC2705
EC: 5.3.1.9
Domains: PGI (PF00342)

Reactions:
Glucose 6-phosphate = Fructose 6-phosphate (experimental data)
Glucose 6-phosphate = beta-D-Glucose 6-phosphate (experimental data; R02739)
Glucose 6-phosphate = Beta-D-Fructose 6-phosphate (experimental data; R02740)
beta-D-Glucose 6-phosphate = Beta-D-Fructose 6-phosphate (experimental data; R03321)

Pathways:
Amino sugar and nucleotide sugar metabolism (map00520); Biosynthesis of secondary metabolites (map01110); Carbon metabolism (map01200); glycolysis; Glycolysis / Gluconeogenesis (map00010); Microbial metabolism in diverse environments (map01120); Pentose phosphate pathway (map00030); Starch and sucrose metabolism (map00500)

Gene Ontology:
Biological process: gluconeogenesis; glycolysis
Cellular component: cytoplasm
Molecular function: glucose-6-phosphate isomerase activity

References:
PMID 12381787